Pathway figure: Metabolic model for the conversion of propionate and glycogen into the four different types of PHA detected in activated sludge under anaerobic conditions
Paper: Metabolic Pathway for Propionate Utilization by Phosphorus-Accumulating Organisms in Activated Sludge: 13C Labeling and In Vivo Nuclear Magnetic Resonance. Paulo C. Lemos, et al. Appl Environ Microbiol. 2003 Jan;69(1):241-251. PMC152432, F9

Caption: Metabolic model for the conversion of propionate and glycogen into the four different types of PHA detected in activated sludge under anaerobic conditions. Broken lines indicate reactions in the TCA cycle for which no final proof was obtained based on 13C labeling analysis.
